Increased, epilepsy
Key event 1363, AOP-Wiki

Level of organisation: Individual
Upstream events: Increase, seizure; Increased, seizure
Downstream events: Increase, Mortality

Part of:
- Molecular events lead to epilepsy (AOP 215, as adverse outcome)
- presynaptic neuron 1 activation to epilepsy (AOP 230, as adverse outcome)
- presynaptic neuron 2 repression to epilepsy (AOP 231, as adverse outcome)
- Neuron defect induced early behavioral change (AOP 471, as adverse outcome)